ergocryptine
Danio rerio, Comparative Toxicogenomics Database, MeSH C100269

Effects on cell and tissue processes:
- [[Cadmium co-treated with [Polypropylenes results in increased abundance of Microplastics]] affects metabolic process] which results in increased abundance of ergocryptine, in Intestines (PMID 39288879)
